Pathway: Carbohydrate metabolism
Organism: Xanthobacter versatilis

Class: Carbohydrate metabolism

Member: 3-oxo-isoapionate-4-phosphate transcarboxylase/hydrolase, gene oiaT (Xaut_2924), UniProt A7IJG7, EC 3.7.1.28
  3-oxoisoapionate 4-phosphate + H2O = (2R)-3-phosphoglycerate + glycolate + H(+) [RHEA:57076] PMID:29867142
  Cofactors: Mg(2+)
  Function: Involved in catabolism of D-apiose. Catalyzes the conversion of 3-oxo-isoapionate 4-phosphate to 3-phosphoglycerate and glycolate.
  Evidence for the pathway: experimental (PMID:29867142)
